Pcbp2: innate immunity interactions
Curated in InnateDB. Organism: Mus musculus.

- Baiap2l1 interacts with Pcbp2 (physical association). anti bait coimmunoprecipitation, macrophage, bone marrow, PMID 26348439
- Complex of 3 interactors (physical association). anti bait coimmunoprecipitation, macrophage, peritoneal macrophage, PMID 26348439
- Eed interacts with Pcbp2 (physical association). coimmunoprecipitation, stem cell, embryo, PMID 24457600; affinity chromatography technology, PMID 24457600
- Zfp322a interacts with Pcbp2 (physical association; Pcbp2 dna). chromatin immunoprecipitation array, embryonic stem cell line, PMID 24550733